Reaction: NADH (MNXM10) + octadecanoyl-CoA (MNXM1104352) + H(+) (MNXM1) = octadecanal (MNXM2269) + CoA (MNXM727276) + NAD(+) (MNXM8)
Mass and charge balanced.
Compounds:
- NADH (MNXM10; chebi:57945), C21H27N7O14P2, charge -2, SMILES NC(=O)C1=CN([C@@H]2O[C@H](COP(=O)([O-])OP(=O)([O-])OC[C@H]3O[C@@H](N4C=NC5=C4N=CN=C5N)[C@H](O)[C@@H]3O)[C@@H](O)[C@H]2O)C=CC1
- octadecanoyl-CoA (MNXM1104352; chebi:57394), C39H66N7O17P3S, charge -4, SMILES CCCCCCCCCCCCCCCCCC(=O)SCCNC(=O)CCNC(=O)[C@H](O)C(C)(C)COP(=O)([O-])OP(=O)([O-])OC[C@H]1O[C@@H](N2C=NC3=C2N=CN=C3N)[C@H](O)[C@@H]1OP(=O)([O-])[O-]
- H(+) (MNXM1; mnx:PROTON), H, charge 1, SMILES [H+]
- octadecanal (MNXM2269; chebi:17034), C18H36O, charge 0, SMILES CCCCCCCCCCCCCCCCCC=O
- CoA (MNXM727276; chebi:57287), C21H32N7O16P3S, charge -4, SMILES CC(C)(COP(=O)([O-])OP(=O)([O-])OC[C@H]1O[C@@H](N2C=NC3=C2N=CN=C3N)[C@H](O)[C@@H]1OP(=O)([O-])[O-])[C@@H](O)C(=O)NCCC(=O)NCCS
- NAD(+) (MNXM8; chebi:57540), C21H26N7O14P2, charge -1, SMILES NC(=O)C1=CC=C[N+]([C@@H]2O[C@H](COP(=O)([O-])OP(=O)([O-])OC[C@H]3O[C@@H](N4C=NC5=C4N=CN=C5N)[C@H](O)[C@@H]3O)[C@@H](O)[C@H]2O)=C1

The same reaction in each source database:
- MetaCyc: stearoyl-CoA + NADH + H+ => octadecanal + coenzyme A + NAD+

Names: hexadecanal dehydrogenase (acylating)
EC numbers: 1.2.1.42 (hexadecanal dehydrogenase (acylating))
Source identifiers: MetaCyc RXN-21950
MetaNetX MNXR193558
